5-Formyl-5,6,7,8-tetrahydromethanopterin
KEGG compound C01274
Also called: 5-Formyl-H4MPT

## Properties
  Formula: C31H45N6O17P
  Exact mass: 804.2579
  Mol weight: 804.69

## Reactions
  Formylmethanofuran + 5,6,7,8-Tetrahydromethanopterin <=> Methanofuran + 5-Formyl-5,6,7,8-tetrahydromethanopterin (R03390, EC 2.3.1.101)
  5,10-Methenyltetrahydromethanopterin + H2O <=> 5-Formyl-5,6,7,8-tetrahydromethanopterin + H+ (R03464, EC 3.5.4.27)

## Pathways
  Methane metabolism (map00680)
  Metabolic pathways (map01100)
  Microbial metabolism in diverse environments (map01120)
  Carbon metabolism (map01200)

## Modules
  Methanogenesis, CO2 => methane (M00567)

## Cross-references
  CAS: 99451-79-3
  PubChem: 4493
  PDB-CCD: H4Z[PDBj]
  NIKKAJI: J1.629.926J
